# 30S ribosomal protein S3 (rpsC, PA4257)

Organism: Pseudomonas aeruginosa PAO1
Location: Outer Membrane Vesicle
General function: cellular protein metabolic process, translation
Specific function: structural constituent of ribosome, RNA binding